MNXR161546: Phospholipid: diacylglycerol acyltransferase (18:2(9Z,12Z)/20:5(5Z,8Z,11Z,14Z,17Z)/18:3(6Z,9Z,12Z))

Reaction: 1,2-Diacyl-sn-glycerol(18:2(9Z,12Z)/20:5(5Z,8Z,11Z,14Z,17Z)) (MNXM1091559) + Phosphatidylethanolamine(22:6(4Z,7Z,10Z,13Z,16Z,19Z)/18:3(6Z,9Z,12Z)) (MNXM1093918) = 1-22:6(4Z,7Z,10Z,13Z,16Z,19Z)-2-lysophosphatidylethanolamine (MNXM1091658) + Triacylglycerol (18:2(9Z,12Z)/20:5(5Z,8Z,11Z,14Z,17Z)/18:3(6Z,9Z,12Z)) (MNXM1094224)
Not balanced or not checked.

The same reaction in each source database:
- BiGG PLDAGAT_LNA_EPA_GLNA_PE_16_c (Phospholipid: diacylglycerol acyltransferase (18:2(9Z,12Z)/20:5(5Z,8Z,11Z,14Z,17Z)/18:3(6Z,9Z,12Z))): 1-22:6(4Z,7Z,10Z,13Z,16Z,19Z)-2-lysophosphatidylethanolamine + Triacylglycerol (18:2(9Z,12Z)/20:5(5Z,8Z,11Z,14Z,17Z)/18:3(6Z,9Z,12Z)) = 1,2-Diacyl-sn-glycerol(18:2(9Z,12Z)/20:5(5Z,8Z,11Z,14Z,17Z)) + Phosphatidylethanolamine(22:6(4Z,7Z,10Z,13Z,16Z,19Z)/18:3(6Z,9Z,12Z))
